Caption: ABA biosynthetic pathway in chrysanthemum under dehydration. NSY: neoxanthin synthase; NCED: 9-cis-epoxycarotenoid dioxygenase. Genes in red mean up-regulated by dehydration. Numbers in brackets represent numbers of unique transcript regulated by dehydration stress.
Paper: Transcriptome sequencing and whole genome expression profiling of chrysanthemum under dehydration stress. Yanjie Xu, et al. BMC Genomics. 2013;14:662-662. PMC3849779, F7
Pathway figure: ABA biosynthetic pathway in chrysanthemum under dehydration
